Dab1: innate immunity interactions
Curated in InnateDB. Organism: Mus musculus.

- ITGB2 physically interacts with Dab1 (physical interaction). pull down, PMID 12606711
- ITGB7 physically interacts with Dab1 (physical interaction). pull down, PMID 12606711